MNXR164854: reaction in the MetaNetX namespace

Reaction: 2 malonyl-[PedD acyl-carrier protein] (MNXM1089783) + a holo [PedI polyketide synthase] (MNXM1089799) + acetyl-CoA (MNXM1104266) + S-adenosyl-L-methionine (MNXM1363767) + 2 H(+) (MNXM1) + NADPH (MNXM738702) = 2 a holo [PedD acyl-carrier protein] (MNXM1089797) + S-adenosyl-L-homocysteine (MNXM1102167) + 2 CO2 (MNXM13) + NADP(+) (MNXM5) + CoA (MNXM727276) + (4S,5R)-5-hydroxy-4-methyl-3-oxohexanoyl-[PedI polyketide synthase] (MNXM743981)
Mass and charge balanced.
Compounds:
- malonyl-[PedD acyl-carrier protein] (MNXM1089783; metacycM:Malonyl-PedD), C17H26N3O11PS*2, charge -2, SMILES [*]N[C@@H](COP(=O)([O-])OCC(C)(C)[C@@H](O)C(=O)NCCC(=O)NCCSC(=O)CC(=O)[O-])C([*])=O
- a holo [PedI polyketide synthase] (MNXM1089799; metacycM:PedI-PKS), C14H25N3O8PS*2, charge -1, SMILES [*]N[C@@H](COP(=O)([O-])OCC(C)(C)[C@@H](O)C(=O)NCCC(=O)NCCS)C([*])=O
- acetyl-CoA (MNXM1104266; chebi:57288), C23H34N7O17P3S, charge -4, SMILES CC(=O)SCCNC(=O)CCNC(=O)[C@H](O)C(C)(C)COP(=O)([O-])OP(=O)([O-])OC[C@H]1O[C@@H](N2C=NC3=C2N=CN=C3N)[C@H](O)[C@@H]1OP(=O)([O-])[O-]
- S-adenosyl-L-methionine (MNXM1363767; chebi:59789), C15H23N6O5S, charge 1, SMILES C[S+](CC[C@H]([NH3+])C(=O)[O-])C[C@H]1O[C@@H](N2C=NC3=C2N=CN=C3N)[C@H](O)[C@@H]1O
- H(+) (MNXM1; mnx:PROTON), H, charge 1, SMILES [H+]
- NADPH (MNXM738702; chebi:57783), C21H26N7O17P3, charge -4, SMILES NC(=O)C1=CN([C@@H]2O[C@H](COP(=O)([O-])OP(=O)([O-])OC[C@H]3O[C@@H](N4C=NC5=C4N=CN=C5N)[C@H](OP(=O)([O-])[O-])[C@@H]3O)[C@@H](O)[C@H]2O)C=CC1
- a holo [PedD acyl-carrier protein] (MNXM1089797; metacycM:PedD-ACP), C14H25N3O8PS*2, charge -1, SMILES [*]N[C@@H](COP(=O)([O-])OCC(C)(C)[C@@H](O)C(=O)NCCC(=O)NCCS)C([*])=O
- S-adenosyl-L-homocysteine (MNXM1102167; chebi:57856), C14H20N6O5S, charge 0, SMILES NC1=NC=NC2=C1N=CN2[C@@H]1O[C@H](CSCC[C@H]([NH3+])C(=O)[O-])[C@@H](O)[C@H]1O
- CO2 (MNXM13; chebi:16526), CO2, charge 0, SMILES O=C=O
- NADP(+) (MNXM5; chebi:58349), C21H25N7O17P3, charge -3, SMILES NC(=O)C1=CC=C[N+]([C@@H]2O[C@H](COP(=O)([O-])OP(=O)([O-])OC[C@H]3O[C@@H](N4C=NC5=C4N=CN=C5N)[C@H](OP(=O)([O-])[O-])[C@@H]3O)[C@@H](O)[C@H]2O)=C1
- CoA (MNXM727276; chebi:57287), C21H32N7O16P3S, charge -4, SMILES CC(C)(COP(=O)([O-])OP(=O)([O-])OC[C@H]1O[C@@H](N2C=NC3=C2N=CN=C3N)[C@H](O)[C@@H]1OP(=O)([O-])[O-])[C@@H](O)C(=O)NCCC(=O)NCCS
- (4S,5R)-5-hydroxy-4-methyl-3-oxohexanoyl-[PedI polyketide synthase] (MNXM743981; metacycM:PedI-intermediate-1), C21H35N3O11PS*2, charge -1, SMILES [*]N[C@@H](COP(=O)([O-])OCC(C)(C)[C@@H](O)C(=O)NCCC(=O)NCCSC(=O)CC(=O)[C@@H](C)[C@@H](C)O)C([*])=O

The same reaction in each source database:
- MetaCyc RXN-20493: acetyl-CoA + 2 malonyl-[PedD acyl-carrier protein] + a holo [PedI polyketide synthase] + S-adenosyl-L-methionine + NADPH + 2 H+ => (4S,5R)-5-hydroxy-4-methyl-3-oxohexanoyl-[PedI polyketide synthase] + coenzyme A + 2 a holo [PedD acyl-carrier protein] + 2 CO2 + S-adenosyl-L-homocysteine + NADP+
